# prmB-aroC-mepA-yfcA-epmC-yfcL

Organism: Escherichia coli K-12 MG1655
Source: RegulonDB 14.5
Location: 2443891-2448440, reverse strand
Promoter sequences: the transcription start is the capital letter

Genes in order:
1. prmB (b2330): ribosomal protein L3 N5-glutamine methyltransferase
2. aroC (b2329): chorismate synthase
3. mepA (b2328): peptidoglycan DD-endopeptidase/peptidoglycan LD-endopeptidase
4. yfcA (b2327): putative transporter YfcA
5. epmC (b2326): EF-P-Lys34 hydroxylase
6. yfcL (b2325): PF08891 family protein YfcL

Transcription units:
- prmB, aroC, mepA, yfcA, epmC, yfcL. Weak evidence.
